Organism: Homo sapiens

Regulation collected from pathway and interaction resources:
Signalling regulators without a cited paper, each activates [this gene product]: PPARA, PPARG, RXRA, RXRB, RXRG [Wang]
PPARA (Peroxisome proliferator-activated receptor alpha) induces transcription of [this gene product] [ExTRI, GEREDB, NTNU.Curated; PMID 12118000, 9642225, 9933587]
PPARD (Peroxisome proliferator-activated receptor delta) induces transcription of [this gene product] [ExTRI, NTNU.Curated; PMID 9933587]

Intercellular roles and location: extracellular, intracellular, plasma membrane, receptor, transmembrane, transporter

Target: SLC27A1
Identifier: Q6PCB7
Protein name: Long-chain fatty acid transport protein 1